RHEA:45492: phycobiliprotein cysteine-84 phycobilin lyase

Enzyme classification: EC 4.4.1.29, phycobiliprotein cysteine-84 phycobilin lyase
Equation: phycocyanobilin-L-cysteinyl(84)-[phycoerythrocyanin beta-subunit] = apo-L-cysteinyl(84)-[phycoerythrocyanin beta-subunit] + (2R,3E)-phycocyanobilin
Left side:
- phycocyanobilin-L-cysteinyl(84)-[phycoerythrocyanin beta-subunit]: GENERIC:11239; reactive part S-3-[(2R)-phycocyanobilin]-L-cysteine residue (CHEBI:85280, position 84)
Right side:
- apo-L-cysteinyl(84)-[phycoerythrocyanin beta-subunit]: GENERIC:11231; reactive part L-cysteine residue (CHEBI:29950, position 84)
- (2R,3E)-phycocyanobilin [(3E)-phycocyanobilin(2−)]: CHEBI:85275; formula C33H36N4O6, charge -2; SMILES C/C=C1C(=C/C2=N/C(=C\c3[nH]c(/C=C4\NC(=O)C(CC)=C4C)c(C)c3CCC(=O)[O-])C(CCC(=O)[O-])=C2C)/NC(=O)[C@@H]/1C
Reaction SMILES (left to right): *N[C@@H](CS[C@@H](C)[C@@]1([H])/C(=C/C2=N/C(=C\C3=C(CCC(=O)[O-])C(C)=C(/C=C4\NC(=O)C(CC)=C4C)N3)C(CCC(=O)[O-])=C2C)NC(=O)[C@@H]1C)C(*)=O>>*N[C@@H](CS)C(*)=O.C/C=C1C(=C/C2=N/C(=C\C3=C(CCC(=O)[O-])C(C)=C(/C=C4\NC(=O)C(CC)=C4C)N3)C(CCC(=O)[O-])=C2C)/NC(=O)[C@@H]/1C
Status: approved, chemically balanced.
Cross-references: MetaCyc RXN-15993
Comment: The position Cys84 refers to the Anabaena sp. protein. In other organisms the number can vary slightly.

Enzymes curated in Swiss-Prot (1 proteins, 1 organisms):
- Nostoc sp. (strain PCC 7120 / SAG 25.82 / UTEX 2576): cpcS1, Phycocyanobilin lyase CpcS 1 (Q8YZ70; physiological direction right-to-left; experimental; PMID:16452471, PMID:17895251, PMID:19864423)

Literature: PMID:16452471, PMID:18199753, PMID:19864423, PMID:17726096
